3,8,9,10-tetrahydroxy-6-methyl-1,4-dihydroanthracen-1-one (cpd38960) in ModelSEED biochemistry

formula C15H12O5, charge 0; SMILES Cc1cc(O)c2c(O)c3c(O)cc(O)cc3c(O)c2c1; InChIKey GHEIZFZGDPSQOX-UHFFFAOYSA-N

Synonyms: 3,8,9,10-tetrahydroxy-6-methyl-4H-anthracen-1-one; 3,8,9,10-tetrahydroxy-6-methylanthracen-1(4H)-one

MetaCyc CPD-23469; ChEBI 150020

Formed in:
- NADP + (3R)-3,8,9,10-tetrahydroxy-6-methyl-1,2,3,4-tetrahydroanthracen-1-one => NADPH + H+ + 3,8,9,10-tetrahydroxy-6-methyl-1,4-dihydroanthracen-1-one (rxn55650)
- H+ + Emodin + Donor-H2 <=> Acceptor + 3,8,9,10-tetrahydroxy-6-methyl-1,4-dihydroanthracen-1-one (rxn60161)